UMP biosynthesis via de novo pathway in Paenarthrobacter aurescens (strain TC1)

Class: Pyrimidine metabolism

Sub-pathway: (S)-dihydroorotate from bicarbonate
Step 1 of 3: Carbamoyl phosphate synthase large chain, gene carB (AAur_2265), UniProt A1R6Z3, EC 6.3.4.16, 6.3.5.5
  hydrogencarbonate + L-glutamine + 2 ATP + H2O = carbamoyl phosphate + L-glutamate + 2 ADP + phosphate + 2 H(+) [RHEA:18633]
  hydrogencarbonate + NH4(+) + 2 ATP = carbamoyl phosphate + 2 ADP + phosphate + 2 H(+) [RHEA:18029]
  Cofactors: Mg(2+), Mn(2+)
  Evidence for the pathway: by sequence model
Step 2 of 3: Aspartate carbamoyltransferase catalytic subunit, gene pyrB (AAur_2269), UniProt A1R6Z7, EC 2.1.3.2
  carbamoyl phosphate + L-aspartate = N-carbamoyl-L-aspartate + phosphate + H(+) [RHEA:20013]
  Evidence for the pathway: by sequence model
